POM33 Scer is involved in nuclear pore organization and localization
GO-CAM causal activity model. Organism: Saccharomyces cerevisiae S288C.
Gene products: POM33

Activities:
1. activity of POM33 [no data found: GO_REF:0000015]
   occurs in: nuclear envelope [PMID 20498018]
   part of: nuclear pore localization [PMID 20498018]

2. activity of POM33 [no data found: GO_REF:0000015]
   occurs in: nuclear envelope [PMID 20498018]
   part of: nuclear pore organization [PMID 20498018]